two-component response regulator probable two-component response regulator (PA4396)

Organism: Pseudomonas aeruginosa PAO1
Location: Cytoplasmic
General function: phosphorelay signal transduction system